HAUS augmin-like complex subunit 5
KEGG ortholog K16588
Symbol: HAUS5, AUG5

[Functional classification]
* KEGG Orthology (KO) > Brite Hierarchies > Protein families: genetic information processing > Chromosome and associated proteins
* Chromosome and associated proteins > Eukaryotic type > Centrosome formation proteins > Augmin complex

[Genes in model organisms]
* Homo sapiens (human): HAUS5
* Mus musculus (house mouse): Haus5
* Arabidopsis thaliana (thale cress): AUG5
* Rattus norvegicus (rat): Haus5
* Danio rerio (zebrafish): haus5
* Oryza sativa japonica (Japanese rice): 4346951

[References]
* Uehara R et al. The augmin complex plays a critical role in spindle microtubule generation for mitotic progression and cytokinesis in human cells. Proc Natl Acad Sci U S A 106:6998-7003 (2009) doi:10.1073/pnas.0901587106
* Hotta T et al. Characterization of the Arabidopsis augmin complex uncovers its critical function in the assembly of the acentrosomal spindle and phragmoplast microtubule arrays. Plant Cell 24:1494-509 (2012) doi:10.1105/tpc.112.096610
